4,4'-dihydro-beta,beta-carotene (cpd24924) in ModelSEED biochemistry

formula C40H56O2, charge 0, mass 568.0; SMILES CC1=C(/C=C/C(C)=C/C=C/C(C)=C/C=C/C=C(C)/C=C/C=C(C)/C=C/C2=C(C)C(O)CCC2(C)C)C(C)(C)CCC1O; InChIKey GYZWNQLEQAGWGD-DKLMTRRASA-N

Synonyms: isozeaxanthin

MetaCyc CPD-7853

Formed in:
- 2 H2O + beta-Carotene <=> 4 H+ + 4,4'-dihydro-beta,beta-carotene (rxn24675)
- 2 H2O + beta-Carotene + 2 Acceptor <=> 4,4'-dihydro-beta,beta-carotene + 2 Donor-H2 (rxn43992)
- O2 + 2 H+ + 2 Reduced-ferredoxins + 4-hydroxy-beta,beta-carotene <=> H2O + 4,4'-dihydro-beta,beta-carotene + 2 Oxidized-ferredoxins (rxn44383)
Consumed in:
- 4,4'-dihydro-beta,beta-carotene => 4 H+ + 3,4,3',4'-tetradehydroisozeaxanthin (rxn24676)
- Acceptor + 4,4'-dihydro-beta,beta-carotene <=> Donor-H2 + 3,4-didehydroisozeaxanthin (rxn41036, EC 1.3.99.-)
- 2 Acceptor + 4,4'-dihydro-beta,beta-carotene <=> 3,4,3',4'-tetradehydroisozeaxanthin + 2 Donor-H2 (rxn42340)